L-valine biosynthesis in Shouchella clausii (strain KSM-K16) (Alkalihalobacillus clausii)

Class: Amino-acid biosynthesis

Sub-pathway: L-valine from pyruvate
Step 2 of 4: Ketol-acid reductoisomerase (NADP(+)), gene ilvC (ABC2643), UniProt Q5WEN2, EC 1.1.1.86
  (2R)-2,3-dihydroxy-3-methylbutanoate + NADP(+) = (2S)-2-acetolactate + NADPH + H(+) [RHEA:22068]
  (2R,3R)-2,3-dihydroxy-3-methylpentanoate + NADP(+) = (S)-2-ethyl-2-hydroxy-3-oxobutanoate + NADPH + H(+) [RHEA:13493]
  Cofactors: Mg(2+)
  Function: Involved in the biosynthesis of branched-chain amino acids (BCAA). Catalyzes an alkyl-migration followed by a ketol-acid reduction of (S)-2-acetolactate (S2AL) to yield (R)-2,3-dihydroxy-isovalerate. In the isomerase reaction, S2AL is rearranged via a Mg-dependent methyl migration to produce 3-hydroxy-3-methyl-2-ketobutyrate (HMKB). In the reductase reaction, this 2-ketoacid undergoes a metal-dependent reduction by NADPH to yield (R)-2,3-dihydroxy-isovalerate.
  Evidence for the pathway: by sequence model
Step 3 of 4: Dihydroxy-acid dehydratase, gene ilvD (ABC2646), UniProt Q5WEM9, EC 4.2.1.9
  (2R)-2,3-dihydroxy-3-methylbutanoate => 3-methyl-2-oxobutanoate + H2O [RHEA:24809]
  (2R,3R)-2,3-dihydroxy-3-methylpentanoate => (S)-3-methyl-2-oxopentanoate + H2O [RHEA:27694]
  Cofactors: [2Fe-2S] cluster, Mg(2+)
  Function: Functions in the biosynthesis of branched-chain amino acids. Catalyzes the dehydration of (2R,3R)-2,3-dihydroxy-3-methylpentanoate (2,3-dihydroxy-3-methylvalerate) into 2-oxo-3-methylpentanoate (2-oxo-3-methylvalerate) and of (2R)-2,3-dihydroxy-3-methylbutanoate (2,3-dihydroxyisovalerate) into 2-oxo-3-methylbutanoate (2-oxoisovalerate), the penultimate precursor to L-isoleucine and L-valine, respectively.
  Evidence for the pathway: by sequence model
